Relations of Homo sapiens 1-(beta-D-galactosyl)-2-(2-hydroxyacyl)sphingosine in HumanCyc, through Pathway Commons
The pairs below are inferred automatically from reactions and complexes. Any citations are for those, not for the pair itself.

1-(beta-D-galactosyl)-2-(2-hydroxyacyl)sphingosine is produced from 2-(2-hydroxyacyl)sphingosine; UDP-alpha-D-galactose(2-).